MNXR94784: 2-dehydro-D-gluconate reductase (NADPH)

Reaction: H(+) + 2-dehydro-D-gluconate + NADPH = D-gluconate + NADP(+)
Mass and charge balanced.
Compounds:
- H(+) (MNXM1; mnx:PROTON), H, charge 1, SMILES [H+]
- 2-dehydro-D-gluconate (MNXM582; chebi:16808), C6H9O7, charge -1, SMILES O=C([O-])C(=O)[C@@H](O)[C@H](O)[C@H](O)CO
- NADPH (MNXM738702; chebi:57783), C21H26N7O17P3, charge -4, SMILES NC(=O)C1=CN([C@@H]2O[C@H](COP(=O)([O-])OP(=O)([O-])OC[C@H]3O[C@@H](N4C=NC5=C4N=CN=C5N)[C@H](OP(=O)([O-])[O-])[C@@H]3O)[C@@H](O)[C@H]2O)C=CC1
- D-gluconate (MNXM341; chebi:18391), C6H11O7, charge -1, SMILES O=C([O-])[C@H](O)[C@@H](O)[C@H](O)[C@H](O)CO
- NADP(+) (MNXM5; chebi:58349), C21H25N7O17P3, charge -3, SMILES NC(=O)C1=CC=C[N+]([C@@H]2O[C@H](COP(=O)([O-])OP(=O)([O-])OC[C@H]3O[C@@H](N4C=NC5=C4N=CN=C5N)[C@H](OP(=O)([O-])[O-])[C@@H]3O)[C@@H](O)[C@H]2O)=C1
EC numbers: 1.1.1.215 (gluconate 2-dehydrogenase)

The same reaction in each source database:
- BiGG 2DGLCNRy (2-dehydro-D-gluconate reductase (NADPH)): D-Gluconate + Nicotinamide adenine dinucleotide phosphate = H+ + Nicotinamide adenine dinucleotide phosphate - reduced + 2-Dehydro-D-gluconate
- KEGG R01739 (D-gluconate:NADP+ 2-oxidoreductase): D-Gluconic acid + NADP+ <=> 2-Keto-D-gluconic acid + NADPH + H+
- MetaCyc 1.1.1.215-RXN: D-gluconate + NADP+ <= 2-keto-D-gluconate + NADPH + H+
- Rhea 16653: D-gluconate + NADP(+) = 2-dehydro-D-gluconate + NADPH + H(+)
- SABIO-RK 1847: NADP+ + D-Gluconate = H+ + NADPH + 2-Dehydro-D-gluconate
- ModelSEED rxn01277 (D-gluconate:NADP+ 2-oxidoreductase; 2-dehydro-D-gluconate reductase (NADPH); 2-keto-D-gluconate reductase; 2-ketogluconate reductase; D-gluconate:NADP+ oxidoreductase; R01739; gluconate 2-dehydrogenase): NADP + GLCN = NADPH + H+ + 2-Dehydro-D-gluconate
- ModelSEED rxn14160 (D-gluconate:NADP+ 2-oxidoreductase): NADP + GLCN = NADPH + H+ + 2-Keto-D-gluconic acid
